Tryptophan
Danio rerio, Comparative Toxicogenomics Database, MeSH D014364

Effects on cell and tissue processes:
- [4-bromo-2-(4-chlorophenyl)-5-(trifluoromethyl)-1H-pyrrole-3-carbonitrile affects amino acid biosynthetic process] which results in decreased abundance of Tryptophan, in Embryo, Nonmammalian (PMID 33027873)
- [azo rubin S affects amino acid metabolic process] which affects the abundance of Tryptophan, in Embryo, Nonmammalian (PMID 35146542)
- [Cadmium affects metabolic process] which results in decreased abundance of Tryptophan, in Intestines (PMID 39288879)
- [[Cadmium co-treated with [Polypropylenes results in increased abundance of Microplastics]] affects metabolic process] which results in decreased abundance of Tryptophan, in Intestines (PMID 39288879)
- [[Cadmium co-treated with [Polyvinyl Chloride results in increased abundance of Microplastics]] affects metabolic process] which results in decreased abundance of Tryptophan, in Intestines (PMID 39288879)
- [[Polypropylenes results in increased abundance of Microplastics] which affects metabolic process] which results in decreased abundance of Tryptophan, in Intestines (PMID 39288879)
